H2BC9 (histone cluster 1, H2bh)
Signalling relations curated in SPIKE. Organism: Homo sapiens.

- Member of: H2B (family)
- Interacts with: GRB2 (Y2H) [PMID 17145710]; TAF1 (IP) [PMID 16713569]